MNXR182567: Nucleoside-triphosphate diphosphatase

Reaction: diphosphate + 3',5'-cyclic GMP = dGTP + H2O
Not balanced or not checked.
EC numbers: 3.6.1.19 (Transferred entry: 3.6.1.9)

The same reaction in each source database:
- ModelSEED rxn38857 (Nucleoside-triphosphate diphosphatase; 3.6.1.19-RXN.c.chlamyexp.CGMP_DGTP; NTP diphosphatase; NTP pyrophosphatase; NTP pyrophosphohydrolase; Nucleoside-triphosphate pyrophosphatase; nucleoside-triphosphate pyrophosphohydrolase): H2O + dGTP = PPi + 3 H+ + cGMP
